MNXR195194: laccase

Reaction: aflatoxin B1 (MNXM735258) + O2 (MNXM735438) = Acceptor (MNXM8975) + 2 H2O (WATER)
Not balanced or not checked.
Compounds:
- aflatoxin B1 (MNXM735258; chebi:2504), C17H12O6, charge 0, SMILES COC1=C2C3=C(C(=O)CC3)C(=O)OC2=C2C(=C1)O[C@H]1OC=C[C@@H]21
- O2 (MNXM735438; chebi:15379), O2, charge 0, SMILES O=O
- Acceptor (MNXM8975; keggC:C00028)
- H2O (WATER; mnx:WATER), H2O, charge 0, SMILES [H]O[H]
EC numbers: 1.10.3.2 (laccase)

The same reaction in each source database:
- SABIO-RK 15810: O2 + Aflatoxin B1 = 2 H2O + Oxidized donor
